Organism: Desulfovibrio vulgaris str. Miyazaki F
Source: RegPrecise 3
Regulator type: RNA regulatory element
Size: 1 genes in 1 operons
Method: comparative genomics reconstruction; positions are relative to the first gene's start codon

Regulated operons:
- ribB. Element: CGAATCCTCAGGGCG... at -450 (score 88). Genes: ribB (DvMF_2680): 3,4-dihydroxy-2-butanone 4-phosphate synthase.

Regulon: FMN regulon
Biological process: Riboflavin biosynthesis
Effector: Flavin mononucleotide
Regulator family: RF00050
Regulog: FMN - Desulfovibrionales
